UDP-sugars interconversion (MetaCyc pathway)

14 reactions in ModelSEED biochemistry, ordered through shared intermediates.

1. H2O + 2 NAD + UDP-glucose <=> 2 NADH + 3 H+ + UDPglucuronate
  UDP-glucose:NAD+ 6-oxidoreductase, rxn00211; EC 1.1.1.22; dG'0 -2.5 +/- 0.7 kcal/mol (eQuilibrator)
2. H+ + UDPglucuronate => CO2 + UDP-xylose
  UDP-D-glucuronate carboxy-lyase (UDP-D-xylose-forming), rxn01007; EC 4.1.1.35
3. UDP-L-arabinose <=> UDP-xylose
  UDP-L-arabinose 4-epimerase, rxn01075; EC 5.1.3.5; dG'0 0.0 +/- 0.1 kcal/mol (openTECR)
4. UDP-L-ARABINOSE <=> UDP-xylose
  UDP-D-xylose 4-epimerase, rxn27405; EC 5.1.3.5; dG'0 0.0 +/- 0.1 kcal/mol (openTECR)
5. UDP-glucose <=> UDP-galactose
  UDP-glucose 4-epimerase, rxn00214; EC 5.1.3.2; dG'0 -0.7 +/- 0.0 kcal/mol (openTECR)
6. UDP-GLUCOSE <=> UDP-galactose
  UDP-glucose epimerase, rxn27412; EC 5.1.3.2; dG'0 -0.7 +/- 0.0 kcal/mol (openTECR)
7. UDP-glucose => H2O + UDP-4-oxo-6-deoxy-D-glucose
  UDP-glucose 4,6-hydro-lyase (UDP-4-dehydro-6-deoxy-D-glucose-forming), rxn00215; EC 4.2.1.76; dG'0 -12.6 +/- 0.6 kcal/mol (eQuilibrator)
8. UDP-4-oxo-6-deoxy-D-glucose <=> UDP-4-keto-rhamnose
  UDP-4-dehydro-6-deoxy-glucose 3,5-epimerase, rxn14370; EC 1.1.1.-, 5.1.3.-; dG'0 0.0 +/- 0.0 kcal/mol (eQuilibrator)
9. NADPH + H+ + UDP-4-keto-rhamnose <=> NADP + UDP-L-rhamnose
  UDP-L-rhamnose:NADP+ 4-oxidoreductase, rxn13972; EC 1.1.1.-; dG'0 -2.2 +/- 0.4 kcal/mol (eQuilibrator)
10. UDP-GLUCOSE => H2O + UDP-4-oxo-6-deoxy-D-glucose
  UDP-D-glucose-4,6-hydrolyase, rxn27408; EC 4.2.1.76; dG'0 -13.2 +/- 0.5 kcal/mol (eQuilibrator)
11. H2O + 2 NAD + UDP-GLUCOSE <=> 2 NADH + 3 H+ + UDPglucuronate
  UDPG dehydrogenase, rxn27418; EC 1.1.1.22; dG'0 -3.2 +/- 0.7 kcal/mol (eQuilibrator)
12. UDPglucuronate <=> UDPgalacturonate
  UDP-glucuronate 4-epimerase, rxn01008; EC 5.1.3.6; dG'0 0.2 +/- 0.3 kcal/mol (openTECR)
13. UDP-glucose <=> UDP-D-galactopyranose
  unnamed reaction, rxn45945; EC 5.1.3.2; dG'0 -0.7 +/- 0.0 kcal/mol (openTECR)
14. H+ + UDPglucuronate <=> CO2 + UDP-apiose
  UDP-D-glucuronate carboxy-lyase (UDP-D-apiose-forming), rxn01009; EC 4.1.1.-

Classes: UDP-sugar Biosynthesis; Interconversions; Sugar Nucleotide Biosynthesis; Activation/Inactivation/Interconversion; Sugar Biosynthesis; Carbohydrate Biosynthesis

Contains: UDP-α-D-galactose biosynthesis; UDP-α-D-galacturonate biosynthesis I (from UDP-D-glucuronate); UDP-α-D-glucuronate biosynthesis (from UDP-glucose); UDP-α-D-xylose biosynthesis; UDP-β-L-arabinose biosynthesis I (from UDP-α-D-xylose); UDP-β-L-rhamnose biosynthesis; UDP-D-apiose biosynthesis (from UDP-D-glucuronate)